GOLM1: pathway-derived functional interactions
Reactome functional interaction network. Organism: Homo sapiens.

GOLM1 acts on and is acted on by [activation, catalysis, same complex, shared input] FAM20C.
GOLM1 is acted on by [activation] FAM20A.